MNXR159468: Uptake of losartan via antiport into enterocytes

Reaction: losartan [side 1] + chloride [side 2] = losartan [side 2] + chloride [side 1]
Mass and charge balanced. Transport between compartments.
Compounds:
- losartan (MNXM1108372; chebi:6541), C22H23ClN6O, charge 0, SMILES CCCCC1=NC(Cl)=C(CO)N1CC1=CC=C(C2=CC=CC=C2C2=NN=NN2)C=C1
- chloride (MNXM735978; chebi:17996), Cl, charge -1, SMILES [Cl-]

The same reaction in each source database:
- BiGG LSTNRATt (Uptake of losartan via antiport into enterocytes): Chloride [extracellular] + Losartan [cytosol] = Chloride [cytosol] + Losartan [extracellular]
- VMH LSTNRATt: Chloride [cytosol] + Losartan [extracellular] => Chloride [extracellular] + Losartan [cytosol]
